CTNNB1 (part 1 of 2)
Type: protein
Organism: Homo sapiens
Identifier: P35222
Protein name: Catenin beta-1

Curated causal relations that act on it:
AKT (protein family: AKT1, AKT2, AKT3) up-regulates the activity of CTNNB1 (indirect).
  Evidence (PMID 16293724; Homo sapiens): We show that pge2 stimulates colon cancer cell growth through its heterotrimeric guanine nucleotide-binding protein (g protein) coupled receptor, ep2, by a signaling route that involves the activation of phosphoinositide 3-kinase and the protein kinase akt by free g protein bg subunits and the direct association of the g protein as subunit with the regulator of g protein signaling (rgs) domain of axin. This leads to the inactivation and release of glycogen synthase kinase 3b from its complex with axin, thereby relieving the inhibitory phosphorylation of b-catenin and activating its signaling pathway.

AKT2 (RAC-beta serine/threonine-protein kinase) up-regulates the activity of CTNNB1 (indirect).
  Evidence (PMID 16293724; Homo sapiens): We show that pge2 stimulates colon cancer cell growth through its heterotrimeric guanine nucleotide-binding protein (g protein) coupled receptor, ep2, by a signaling route that involves the activation of phosphoinositide 3-kinase and the protein kinase akt by free g protein bg subunits and the direct association of the g protein as subunit with the regulator of g protein signaling (rgs) domain of axin. This leads to the inactivation and release of glycogen synthase kinase 3b from its complex with axin, thereby relieving the inhibitory phosphorylation of b-catenin and activating its signaling pathway.

FASN (Fatty acid synthase) stabilizes CTNNB1 (indirect).
  Evidence (PMID 18838960; Homo sapiens, prostate gland cancer cell): Overexpression of fatty acid synthase is associated with palmitoylation of Wnt1 and cytoplasmic stabilization of beta-catenin in prostate cancer

Frizzled (protein family: FZD9, FZD6, FZD7, FZD5, FZD2, FZD8, FZD3, FZD4, FZD10, FZD1) up-regulates the activity of CTNNB1 (indirect).
  Evidence (PMID 18697834): […] we suggest that Wnt1, Wnt3a and Wnt5a result in the accumulation of Act-β-Cat

Frizzled (protein family: FZD9, FZD6, FZD7, FZD5, FZD2, FZD8, FZD3, FZD4, FZD10, FZD1) up-regulates CTNNB1 (indirect).
  Evidence (PMID 23209147; skeletal muscle): The Wnt–FZD–LRP5/6 trimeric complex recruits Dishevelled (DVL) and Axin through the intracellular domains of FZD and LRP5/6, resulting in inhibition of β-catenin phosphorylation and thus ensuing β-catenin stabilization.

SMAD7 (SMAD family member 7) up-regulates CTNNB1 (indirect).
  Evidence (PMID 15684397; Homo sapiens, prostate gland cancer cell): In the current study, our data indicate that both smad7 and p38 map kinase positively contributed to the accumulation of -catenin

WNT1 (Proto-oncogene Wnt-1) up-regulates CTNNB1 (indirect).
  Evidence (PMID 11149923; Rattus norvegicus): Wnt-1 signaling inhibited the cytochrome c release and the subsequent caspase-9 activation induced by chemotherapeutic drugs, including both vincristine and vinblastine. Furthermore, we found that wnt-1-mediated cell survival was dependent on the activation of beta-catenin/t cell factor (tcf) transcription

WNT10A (Protein Wnt-10a) up-regulates CTNNB1 (indirect).
  Evidence (PMID 21872687; Homo sapiens): We show that knockdown of Beta-catenin completely prevents the inhibition of adipogenesis and stimulation of osteoblast differentiation by wnt6, wnt10a or wnt10b

WNT10B (Protein Wnt-10b) up-regulates CTNNB1 (indirect).
  Evidence (PMID 21872687; Homo sapiens): We show that knockdown of Beta-catenin completely prevents the inhibition of adipogenesis and stimulation of osteoblast differentiation by wnt6, wnt10a or wnt10b

WNT6 (Protein Wnt-6) up-regulates CTNNB1 (indirect).
  Evidence (PMID 21872687; Homo sapiens): We show that knockdown of Beta-catenin completely prevents the inhibition of adipogenesis and stimulation of osteoblast differentiation by wnt6, wnt10a or wnt10b

Wnt (protein family: WNT10B, WNT7A, WNT9A, WNT9B, WNT11, WNT1, WNT2, WNT5A, WNT3, WNT3A, WNT4, WNT7B, WNT2B, WNT8B, WNT10A, WNT8A, WNT5B, WNT16, WNT6) stabilizes CTNNB1 (indirect).
  Evidence (PMID 17081971): The central player in the canonical Wnt cascade is β-catenin, a cytoplasmic protein whose stability is regulated by the destruction complex.

prostaglandin E2(1-) (small molecule) up-regulates CTNNB1 (indirect).
  Evidence (PMID 23645839; Homo sapiens, hematopoietic stem cell): Prostaglandin E2 (PGE2), 1 of the major metabolites downstream of both COX-1 and COX-2, has been shown to activate β-catenin–dependent signaling in hematopoietic stem cells (HSCs) and promote HSC expansion

ADNP (Activity-dependent neuroprotector homeobox protein) stabilizes CTNNB1 by binding.
  Evidence (PMID 32533114; Homo sapiens, HEK-293 cell): Here, we show that ADNP is required for neural induction and differentiation by enhancing Wnt signaling. Mechanistically, ADNP functions to stabilize β-Catenin through binding to its armadillo domain which prevents its association with key components of the degradation complex: Axin and APC.

BCL9 (B-cell CLL/lymphoma 9 protein) up-regulates CTNNB1 by binding.
  Evidence (PMID 15208637; Homo sapiens): The transcriptional activity of beta-catenin depends on bcl-9. Bcl-9 functions in targeting beta-catenin to the nucleus and thus increases the transcriptional activity of beta-catenin
  Evidence (PMID 11955446; Homo sapiens, B-lymphocyte): Bcl9 exert its function by physically linking pygo to beta-catenin. The recruitment of pygo permits beta-catenin to transcriptionally activate wnt target genes.

CDC73 (Parafibromin) up-regulates CTNNB1 by binding.
  Evidence (PMID 16630820; Homo sapiens): Parafibromin/hyrax activates wnt/wg target gene transcription by direct association with beta-catenin/armadillo

CDH1 (Cadherin-1) up-regulates the activity of CTNNB1 by binding.
  Evidence (PMID 21255999; Homo sapiens): At its C-terminus, cadherin interacts with β-catenin, which dynamically associates with α-catenin, a direct binding partner of filamentous actin

CDH10 (Cadherin-10) up-regulates the activity of CTNNB1 by binding.
  Evidence (PMID 21255999; Homo sapiens): At its C-terminus, cadherin interacts with β-catenin, which dynamically associates with α-catenin, a direct binding partner of filamentous actin

CDH11 (Cadherin-11) up-regulates the activity of CTNNB1 by binding.
  Evidence (PMID 21255999; Homo sapiens): At its C-terminus, cadherin interacts with β-catenin, which dynamically associates with α-catenin, a direct binding partner of filamentous actin

CDH12 (Cadherin-12) up-regulates the activity of CTNNB1 by binding.
  Evidence (PMID 21255999; Homo sapiens): At its C-terminus, cadherin interacts with β-catenin, which dynamically associates with α-catenin, a direct binding partner of filamentous actin

CDH13 (Cadherin-13) up-regulates the activity of CTNNB1 by binding.
  Evidence (PMID 21255999; Homo sapiens): At its C-terminus, cadherin interacts with β-catenin, which dynamically associates with α-catenin, a direct binding partner of filamentous actin

CDH15 (Cadherin-15) up-regulates the activity of CTNNB1 by binding.
  Evidence (PMID 21255999; Homo sapiens): At its C-terminus, cadherin interacts with β-catenin, which dynamically associates with α-catenin, a direct binding partner of filamentous actin

CDH16 (Cadherin-16) up-regulates the activity of CTNNB1 by binding.
  Evidence (PMID 21255999; Homo sapiens): At its C-terminus, cadherin interacts with β-catenin, which dynamically associates with α-catenin, a direct binding partner of filamentous actin

CDH17 (Cadherin-17) up-regulates the activity of CTNNB1 by binding.
  Evidence (PMID 21255999; Homo sapiens): At its C-terminus, cadherin interacts with β-catenin, which dynamically associates with α-catenin, a direct binding partner of filamentous actin

CDH18 (Cadherin-18) up-regulates the activity of CTNNB1 by binding.
  Evidence (PMID 21255999; Homo sapiens): At its C-terminus, cadherin interacts with β-catenin, which dynamically associates with α-catenin, a direct binding partner of filamentous actin

CDH19 (Cadherin-19) up-regulates the activity of CTNNB1 by binding.
  Evidence (PMID 21255999; Homo sapiens): At its C-terminus, cadherin interacts with β-catenin, which dynamically associates with α-catenin, a direct binding partner of filamentous actin

CDH2 (Cadherin-2) up-regulates the activity of CTNNB1 by binding.
  Evidence (PMID 21255999; Homo sapiens): At its C-terminus, cadherin interacts with β-catenin, which dynamically associates with α-catenin, a direct binding partner of filamentous actin

CDH20 (Cadherin-20) up-regulates the activity of CTNNB1 by binding.
  Evidence (PMID 21255999; Homo sapiens): At its C-terminus, cadherin interacts with β-catenin, which dynamically associates with α-catenin, a direct binding partner of filamentous actin

CDH22 (Cadherin-22) up-regulates the activity of CTNNB1 by binding.
  Evidence (PMID 21255999; Homo sapiens): At its C-terminus, cadherin interacts with β-catenin, which dynamically associates with α-catenin, a direct binding partner of filamentous actin

CDH23 (Cadherin-23) up-regulates the activity of CTNNB1 by binding.
  Evidence (PMID 21255999; Homo sapiens): At its C-terminus, cadherin interacts with β-catenin, which dynamically associates with α-catenin, a direct binding partner of filamentous actin

CDH24 (Cadherin-24) up-regulates the activity of CTNNB1 by binding.
  Evidence (PMID 21255999; Homo sapiens): At its C-terminus, cadherin interacts with β-catenin, which dynamically associates with α-catenin, a direct binding partner of filamentous actin

CDH3 (Cadherin-3) up-regulates the activity of CTNNB1 by binding.
  Evidence (PMID 21255999; Homo sapiens): At its C-terminus, cadherin interacts with β-catenin, which dynamically associates with α-catenin, a direct binding partner of filamentous actin

CDH4 (Cadherin-4) up-regulates the activity of CTNNB1 by binding.
  Evidence (PMID 21255999; Homo sapiens): At its C-terminus, cadherin interacts with β-catenin, which dynamically associates with α-catenin, a direct binding partner of filamentous actin

CDH5 (Cadherin-5) up-regulates the activity of CTNNB1 by binding.
  Evidence (PMID 21255999; Homo sapiens): At its C-terminus, cadherin interacts with β-catenin, which dynamically associates with α-catenin, a direct binding partner of filamentous actin

CDH6 (Cadherin-6) up-regulates the activity of CTNNB1 by binding.
  Evidence (PMID 21255999; Homo sapiens): At its C-terminus, cadherin interacts with β-catenin, which dynamically associates with α-catenin, a direct binding partner of filamentous actin

CDH7 (Cadherin-7) up-regulates the activity of CTNNB1 by binding.
  Evidence (PMID 21255999; Homo sapiens): At its C-terminus, cadherin interacts with β-catenin, which dynamically associates with α-catenin, a direct binding partner of filamentous actin

CDH8 (Cadherin-8) up-regulates the activity of CTNNB1 by binding.
  Evidence (PMID 21255999; Homo sapiens): At its C-terminus, cadherin interacts with β-catenin, which dynamically associates with α-catenin, a direct binding partner of filamentous actin

CDH9 (Cadherin-9) up-regulates the activity of CTNNB1 by binding.
  Evidence (PMID 21255999; Homo sapiens): At its C-terminus, cadherin interacts with β-catenin, which dynamically associates with α-catenin, a direct binding partner of filamentous actin

Cadherins (protein family: CDH16, CDH1, CDH2, CDH3, CDH5, CDH4, CDH6, CDH8, CDH11, CDH12, CDH13, CDH15, CDH17, CDH18, CDH24, CDH19, CDH23, CDH20, CDH22, CDH9, CDH7, CDH10) up-regulates the activity of CTNNB1 by binding.
  Evidence (PMID 21255999; Homo sapiens): At its C-terminus, cadherin interacts with β-catenin, which dynamically associates with α-catenin, a direct binding partner of filamentous actin

DVL1 (Segment polarity protein dishevelled homolog DVL-1) up-regulates the activity of CTNNB1 by binding.
  Evidence (PMID 15735151; Homo sapiens): Activated DVL binds and inhibits the phosphorylation of beta-catenin by GSK3B, blocking beta-catenin degradation so that beta catenin accumulates and translocates to the nucleus, where it interacts with the t cell specific factor (tcf)/lymphoid enhancer binding factor 1 (lef-1) transcription factor and induces the transcription of target genes such as c-jun, c-myc, and cyclin d1.

FOXM1 (Forkhead box protein M1) up-regulates the activity of CTNNB1 by binding.
  Evidence (PMID 26912724; Homo sapiens, HEK-293T cell): Nuclear FoxM1 then directly interacted with nuclear β‐catenin, which released β‐catenin from ICAT and enhanced recruitment of β‐catenin to the promoter of Wnt target gene, hence increasing the expression of Wnt target gene.

MAML1 (Mastermind-like protein 1) up-regulates CTNNB1 by binding.
  Evidence (PMID 17875709; Homo sapiens, muscle): Unexpectedly, however, emerging evidence implicate maml proteins as exciting key transcriptional co-activators in other signal transduction pathways including: muscle differentiation and myopathies (mef2c), tumor suppressor pathway (p53) and colon carcinoma survival (beta-catenin).

SOX4 (Transcription factor SOX-4) up-regulates the activity of CTNNB1 by binding.
  Evidence (PMID 17875931; Homo sapiens, SW-480 cell): We have demonstrated that Sox17 and Sox4 can directly interact with β-catenin and TCF/LEF proteins.Sox4 enhances β-catenin/TCF activity and the proliferation of SW480 cells.In contrast, Sox4 may function to stabilize β-catenin protein.
  Evidence (PMID 24970928; Homo sapiens, pro-B-lymphocyte): The findings in this study raise the possibility that Sox4 may also antagonize Lef1 (Tcf1 is not expressed in pro-B lymphocytes) function by controlling the stability of β-catenin in pro-B lymphocytes.

TBL1X (F-box-like/WD repeat-containing protein TBL1X) up-regulates the activity of CTNNB1 by binding.
  Evidence (PMID 20181957; Homo sapiens, HEK-293 cell): TBL1 appears to serve two roles in regulating the activity of β-catenin. Besides the initially identified role of TBL1 in recruiting β-catenin to the SCF(TBL1) complex, it has also been shown to function as a transcriptional co-activator of β-catenin in recruiting it to the promoter site of Wnt target genes. Our results indicated that TBL1 can inhibit the polyubiquitination of β-catenin by Siah-1 in vitro (Fig. 3) and stabilize β-catenin in cells by protecting it from Siah-1-mediated ubiquitination and proteasomal degradation (Fig. 4).

YAP1 (Transcriptional coactivator YAP1) up-regulates CTNNB1 by binding.
  Evidence (PMID 23607968; Homo sapiens, heart): Additionally, the hippo and wnts also cooperate in the nucleus, where yap interacts with beta-catenin and induces the expression of canonical wnt target genes, such as sox2 and snai2 in mouse heart tissue.

SIRT1 (NAD-dependent protein deacetylase sirtuin-1) up-regulates the quantity of CTNNB1 by deacetylation.
  Evidence (PMID 27776347; Mus musculus, MEF cell): SIRT1 deacetylates β-catenin to promote its accumulation in the nucleus and thus induces the transcription of genes that block MSC adipogenesis.

PPP2CA (Serine/threonine-protein phosphatase 2A catalytic subunit alpha isoform) up-regulates CTNNB1 by dephosphorylation.
  Evidence (PMID 19061640; Homo sapiens): In the absence of the wt apc protein, phosphorylated beta-catenin is rapidly dephosphorylated by serine/threonine protein phosphatase 2a (pp2a). phosphorylated beta-catenin associated with the wild-type apc protein is recruited to the scf(beta-trcp) complex, ubiquitin conjugated, and degraded.

PTPN1 (Tyrosine-protein phosphatase non-receptor type 1) up-regulates the activity of CTNNB1 by dephosphorylation.
  Evidence (PMID 12377785; Homo sapiens): PTP1B modulates the association of beta-catenin with N-cadherin through binding to an adjacent and partially overlapping target site. The nonreceptor tyrosine phosphatase PTP1B associates with the cytoplasmic domain of N-cadherin and may regulate cadherin function through dephosphorylation of beta-catenin. Thus, interaction of PTP1B with N-cadherin is essential for its association with beta-catenin, stable expression at the cell surface, and consequently, cadherin function.

PTPRJ (Receptor-type tyrosine-protein phosphatase eta) up-regulates the activity of CTNNB1 by dephosphorylation.
  Evidence (PMID 25386896; Homo sapiens): Our data demonstrate that CD148 promotes E-cadherin cell adhesion by regulating Rac1 activity, concomitant with modulation of p120, β-catenin, and Src tyrosine phosphorylation, and that this effect requires E-cadherin and p120 association. Taken together, it is likely that CD148 dephosphorylation of β-catenin enhances the cadherin cell adhesion independent of Rho family GTPases.

PTPRZ1 (Receptor-type tyrosine-protein phosphatase zeta) up-regulates the activity of CTNNB1 by dephosphorylation.
  Evidence (PMID 23100427; Homo sapiens): PTPRZ1 constitutively promotes the tyrosine dephosphorylation of β-catenin, and thus β-catenin participation in TCF-mediated transcription.

AKT (protein family: AKT1, AKT2, AKT3) up-regulates CTNNB1 by phosphorylation at Ser552 (QDTQRRTsMGGTQQQ).
  Evidence (PMID 17287208; Homo sapiens): Phosphorylation of beta-catenin by akt promotes beta-catenin transcriptional activity we have demonstrated that akt phosphorylates beta-catenin at ser552 in vitro and in vivo.

AKT1 (RAC-alpha serine/threonine-protein kinase) up-regulates CTNNB1 by phosphorylation at Ser552 (QDTQRRTsMGGTQQQ).
  Evidence (PMID 17287208; Homo sapiens): Phosphorylation of beta-catenin by akt promotes beta-catenin transcriptional activity we have demonstrated that akt phosphorylates beta-catenin at ser552 in vitro and in vivo.

AKT2 (RAC-beta serine/threonine-protein kinase) up-regulates CTNNB1 by phosphorylation at Ser552 (QDTQRRTsMGGTQQQ).
  Evidence (PMID 17287208; Homo sapiens): Phosphorylation of beta-catenin by akt promotes beta-catenin transcriptional activitywe have demonstrated that akt phosphorylates beta-catenin at ser552 in vitro and in vivo.

AURKA (Aurora kinase A) up-regulates the quantity of CTNNB1 by phosphorylation at Ser552 (QDTQRRTsMGGTQQQ), Ser675 (QDYKKRLsVELTSSL).
  Evidence (PMID 25217103; Homo sapiens): In addition, Aurora-A overexpression is significantly correlated with increased cytoplasmic β-catenin expression in esophageal squamous cell carcinoma tissues. We also demonstrate for the first time that Aurora-A directly interacts with β-catenin and phosphorylates β-catenin at Ser552 and Ser675.

BCR-ABL (fusion protein) up-regulates CTNNB1 by phosphorylation at Tyr654 (RNEGVATyAAAVLFR).
  Evidence (PMID 17318191; Homo sapiens, leukemia cell): Bcr-abl stabilizes beta-catenin in chronic myeloid leukemia through its tyrosine phosphorylationthe notion that y86 and y654 are located respectively within the n_ and c_terminal transcriptional domains of __catenin suggests that one or both residues might regulate the transactivating function of __catenin. In this regard, phosphorylation of y654 was reported to strengthen __catenin association with the basal transcription factor tata_binding protein (tbp)

CDK5 (Cyclin-dependent kinase 5) up-regulates the activity of CTNNB1 by phosphorylation at Ser246 (ALVKMLGsPVDSVLF), Ser191 (SRHAIMRsPQMVSAI).
  Evidence (PMID 26509276; Homo sapiens): By combining multiple network relations with PTM proteoform specific functional information, we proposed a mechanism to explain the observation that the cyclin dependent kinase CDK5 positively regulates beta-catenin co-activator activity. CDK5 phosphorylates beta-catenin on Ser 191 and Ser 246 (PR :000037229)
  Evidence (PMID 26509276; Homo sapiens): By combining multiple network relations with PTM proteoform specific functional information, we proposed a mechanism to explain the observation that the cyclin dependent kinase CDK5 positively regulates beta-catenin co-activator activity. CDK5 phosphorylates beta-catenin on Ser-191 and Ser-246 (PR:000037229)

CHUK (Inhibitor of nuclear factor kappa-B kinase subunit alpha) up-regulates the quantity of CTNNB1 by phosphorylation.
  Evidence (PMID 22435559; Homo sapiens): Interestingly, while IKK2 negatively regulates beta-catenin stability similar to GSK3beta, IKK1 seems to increase beta-catenin protein level and downstream signal, such as cyclin D1 transcription. These results suggested IKK1 may phosphorylate beta-catenin at different residues and protect it from ubiquitination mediated degradation.

CSNK2A1 (Casein kinase II subunit alpha) stabilizes CTNNB1 by phosphorylation at Ser29 (VSHWQQQsYLDSGIH), Thr102 (RAAMFPEtLDEGMQI), Thr112 (EGMQIPStQFDAAHP).
  Evidence (PMID 12432063; in vitro): We show that CKII phosphorylates the N-terminal region of beta-catenin and we identified Ser29, Thr102, and Thr112 as substrates for the enzyme. We provide evidence that CKII regulates the cytoplasmic stability of beta-catenin and acts synergistically with GSK-3beta in the multi-protein complex that controls the degradation of beta-catenin.

CSNK2A1 (Casein kinase II subunit alpha) up-regulates the activity of CTNNB1 by phosphorylation at Ser29 (VSHWQQQsYLDSGIH), Thr393 (RNLSDAAtKQEGMEG), Thr102 (RAAMFPEtLDEGMQI), Thr112 (EGMQIPStQFDAAHP).
  Evidence (PMID 12432063; Homo sapiens, HEK-293 cell): We show that CKII phosphorylates the N-terminal region of beta-catenin and we identified Ser29, Thr102, and Thr112 as substrates for the enzyme. We provide evidence that CKII regulates the cytoplasmic stability of beta-catenin and acts synergistically with GSK-3beta in the multi-protein complex that controls the degradation of beta-catenin
  Evidence (PMID 12700239; Chlorocebus aethiops, COS-7 cell): The major CK2 phosphorylation site in this domain is Thr393, a solvent-accessible residue in a key hinge region of the molecule. Mutation of this single amino acid reduces beta-catenin phosphorylation, cotranscriptional activity, and stability.

CSNK2A2 (Casein kinase II subunit alpha') stabilizes CTNNB1 by phosphorylation at Thr102 (RAAMFPEtLDEGMQI), Ser29 (VSHWQQQsYLDSGIH), Thr112 (EGMQIPStQFDAAHP).
  Evidence (PMID 12432063; in vitro): We show that CKII phosphorylates the N-terminal region of beta-catenin and we identified Ser29, Thr102, and Thr112 as substrates for the enzyme. We provide evidence that CKII regulates the cytoplasmic stability of beta-catenin and acts synergistically with GSK-3beta in the multi-protein complex that controls the degradation of beta-catenin.

CSNK2B (Casein kinase II subunit beta) up-regulates the activity of CTNNB1 by phosphorylation at Thr112 (EGMQIPStQFDAAHP), Ser29 (VSHWQQQsYLDSGIH), Thr102 (RAAMFPEtLDEGMQI).
  Evidence (PMID 12432063; Homo sapiens): We show that CKII phosphorylates the N-terminal region of beta-catenin and we identified Ser29, Thr102, and Thr112 as substrates for the enzyme. We provide evidence that CKII regulates the cytoplasmic stability of beta-catenin and acts synergistically with GSK-3beta in the multi-protein complex that controls the degradation of beta-catenin

EGFR (Epidermal growth factor receptor) up-regulates the activity of CTNNB1 by phosphorylation at Tyr654 (RNEGVATyAAAVLFR), Tyr142 (AVVNLINyQDDAELA).
  Evidence (PMID 25164010; Homo sapiens): One possible explanation is that activation of β-catenin by EGFR mutants may "prime" pulmonary cells to be susceptible to other downstream signaling aberrations and subsequent transformation into tumor cells. beta-catenin is phosphorylated at Y86 by Src and oncogenic Bcr-Abl and at Y654 by activated wild type EGFR and oncogenic FLT3-ITD.
  Evidence (PMID 22558232; Homo sapiens): EGFR and TRKA effect on WNT3a mediated Topflash induction was abolished by U0126 or expression of dominant negative LRP6-5A mutant (XREF_FIG), demonstrating that both EGFR and TRKA signal via ERK and LRP6 pathway to upregulate WNT and beta-catenin signaling. FGFR2, FGFR3, EGFR and TRKA Phosphorylate beta-catenin at Tyr142.

FLT3 (Receptor-type tyrosine-protein kinase FLT3) up-regulates the activity of CTNNB1 by phosphorylation.
  Evidence (PMID 17851558; Homo sapiens, acute myeloid leukemia cell): Endogenous beta-catenin co-immunoprecipitated with endogenous activated FLT3, and recombinant activated FLT3 directly phosphorylated recombinant beta-catenin. Finally, FLT3 inhibitor decreased tyrosine phosphorylation of beta-catenin in leukemia cells obtained from FLT3-ITD-positive AML patients. These data demonstrate that FLT3 activation induces beta-catenin tyrosine phosphorylation and nuclear localization, and thus suggest a mechanism for the association of FLT3 activation and beta-catenin oncogeneic signaling in AML.

JAK3 (Tyrosine-protein kinase JAK3) up-regulates the activity of CTNNB1 by phosphorylation at Tyr86 (VADIDGQyAMTRAQR), Tyr30 (SHWQQQSyLDSGIHS), Tyr64 (VDTSQVLyEWEQGFS).
  Evidence (PMID 28821617; Homo sapiens): Jak3 phosphorylates Tyr 30, Tyr 64, and Tyr 86 of beta-catenin in intestinal epithelial cells.

KIT (Mast/stem cell growth factor receptor Kit) up-regulates the activity of CTNNB1 by phosphorylation.
  Evidence (PMID 17949810; Homo sapiens): These results suggest that active KIT can directly phosphorylate tyrosine residues of beta-catenin.

MAPK9 (Mitogen-activated protein kinase 9) up-regulates CTNNB1 by phosphorylation at Ser605 (LFVQLLYsPIENIQR), Ser191 (SRHAIMRsPQMVSAI).
  Evidence (PMID 18423204; Homo sapiens): Beta-catenin, upon entering the nucleus, in turn activates transcription of downstream target genes. Jnk2 phosphorylates Beta-catenin on critical residues (ser191 and ser605). Jnk activity is required for Beta-catenin nuclear localization in response to wnt.

MST1R (Macrophage-stimulating protein receptor) up-regulates the activity of CTNNB1 by phosphorylation.
  Evidence (PMID 21423209; Homo sapiens): Ron and beta-catenin associate and Ron kinase activity leads to tyrosine phosphorylation of beta-catenin. We also show that tyrosine residues 654 and 670 of beta-catenin are important in mediating Ron induced beta-catenin transcriptional activation and cell growth.

NTRK1 (High affinity nerve growth factor receptor) up-regulates the activity of CTNNB1 by phosphorylation at Tyr142 (AVVNLINyQDDAELA).
  Evidence (PMID 22558232; Homo sapiens): EGFR and TRKA effect on WNT3a mediated Topflash induction was abolished by U0126 or expression of dominant negative LRP6-5A mutant (XREF_FIG), demonstrating that both EGFR and TRKA signal via ERK and LRP6 pathway to upregulate WNT and beta-catenin signaling. FGFR2, FGFR3, EGFR and TRKA Phosphorylate β-catenin at Tyr142.

PAK1 (Serine/threonine-protein kinase PAK 1) up-regulates CTNNB1 by phosphorylation at Ser675 (QDYKKRLsVELTSSL).
  Evidence (PMID 21822311; Homo sapiens): Pak1 directly phosphorylates _-catenin proteins at ser675 site and this leads to more stable and transcriptional active _-catenin

PAK4 (Serine/threonine-protein kinase PAK 4) up-regulates CTNNB1 by phosphorylation at Ser675 (QDYKKRLsVELTSSL).
  Evidence (PMID 22173096; Homo sapiens): Pak4 interacts with and phosphorylates _-catenin on ser675, which promotes the tcf/lef transcriptional activity and stabilizes _-catenin through inhibition of its degradation.

PRKACA (cAMP-dependent protein kinase catalytic subunit alpha) up-regulates the activity of CTNNB1 by phosphorylation at Ser675 (QDYKKRLsVELTSSL), Ser552 (QDTQRRTsMGGTQQQ).
  Evidence (PMID 16199882; Homo sapiens, HEK-293 cell): Although pka did not affect the formation of a complex between glycogen synthase kinase 3beta (gsk-3beta), beta-catenin, and axin, phosphorylation of beta-catenin by pka inhibited ubiquitination of beta-catenin in intact cells and in vitro.
  Evidence (PMID 16476742; Homo sapiens, HEK-293 cell): In the present study, we have shown that (i) beta-catenin can be phosphorylated by protein kinase a (pka) in vitro and in intact cells at two novel sites, ser-552 and ser-675;(ii) phosphorylation by pka promotes the transcriptional activity (tcf/lef transactivation) of beta-catenin

PRKD1 (Serine/threonine-protein kinase D1) up-regulates CTNNB1 by phosphorylation at Thr112 (EGMQIPStQFDAAHP), Thr120 (QFDAAHPtNVQRLAE).
  Evidence (PMID 19141652; Homo sapiens, prostate gland cancer cell): This study provides evidence that pkd1 interacts with and phosphorylates beta-catenin at thr(112) and thr(120) we postulate that pkd1 phosphorylation is required to maintain _-catenin transcription activity.

RPS6KA5 (Ribosomal protein S6 kinase alpha-5) up-regulates the activity of CTNNB1 by phosphorylation at Ser552 (QDTQRRTsMGGTQQQ).
  Evidence (PMID 27196759; Homo sapiens): Co-transfection of MSK1 increased beta-catenin transcriptional activity in a dose dependent manner (XREF_FIG). Our in vitro kinase assay showed that MSK1 can directly phosphorylate beta-catenin at Ser 552.

SRC (Proto-oncogene tyrosine-protein kinase Src) up-regulates the activity of CTNNB1 by phosphorylation at Tyr654 (RNEGVATyAAAVLFR).
  Evidence (PMID 11279024; Homo sapiens): Beta-catenin is a good substrate of pp60c- src tyrosine kinase in vitro;this kinase modifies specifically tyr-86 and tyr-654,although consistently detected, this negative effect of tyr-86 phosphorylation on tbp binding was clearly less important than the positive effect observed after tyr-654 phosphorylation.

SRC (Proto-oncogene tyrosine-protein kinase Src) up-regulates CTNNB1 by phosphorylation at Tyr333 (NIMRTYTyEKLLWTT).
  Evidence (PMID 22056988; Homo sapiens): Egfr activation induces translocation of pkm2 into the nucleus, where k433 of pkm2 binds to c-src-phosphorylated y333 of _-cateninthese findings reveal that egf induces _-catenin transactivation via a mechanism distinct from that induced by wnt/wingless and highlight the essential non-metabolic functions of pkm2 in egfr-promoted _-catenin transactivation, cell proliferation and tumorigenesis

STK26 (Serine/threonine-protein kinase 26) stabilizes CTNNB1 by phosphorylation at Thr40 (SGIHSGAtTTAPSLS).
  Evidence (PMID 34240584; Homo sapiens): In response to Wnt3a stimulation, the kinase MST4 directly phosphorylates β-catenin at Thr40 to block its Ser33 phosphorylation by GSK3β.

CTNNA3 (Catenin alpha-3) up-regulates the quantity of CTNNB1 by relocalization.
  Evidence (PMID 21598020; Homo sapiens, colonic cancer cell): Overexpression of CTNNA3 in a CTNNA1 negative colon carcinoma cell line resulted in the reassembly of the adherens and tight junctions through the recruitment of CTNNA3 interacting partners such as E-cadherin, β-catenin, plakoglobin, and ZO-14